EC 1.13.11.27, 4-hydroxyphenylpyruvate dioxygenase (SABIO-RK enzyme)
Other names: 4-hydroxyphenylpyruvate:oxygen oxidoreductase (hydroxylating, decarboxylating); p-hydroxyphenylpyruvic hydroxylase; p-hydroxyphenylpyruvate hydroxylase; p-hydroxyphenylpyruvate oxidase; p-hydroxyphenylpyruvic oxidase; p-hydroxyphenylpyruvate dioxygenase; p-hydroxyphenylpyruvic acid hydroxylase; 4-hydroxyphenylpyruvic acid dioxygenase
Class: Oxidoreductases > Acting on single donors with incorporation of molecular oxygen > With incorporation of two atoms of oxygen

Reactions measured:
- O2 + Phenylpyruvate <-> CO2 + 2-Hydroxyphenylacetate
- O2 + 3-(4-Hydroxyphenyl)pyruvate <-> CO2 + Homogentisate
- O2 + 3-(3,4-Dihydroxyphenyl)pyruvate <-> CO2 + 3,4-Dihydroxyphenylacetate